Organism: Aspergillus oryzae (strain ATCC 42149 / RIB 40) (Yellow koji mold)

Member: Triosephosphate isomerase, gene tpiA, UniProt Q9HGY8, EC 5.3.1.1
  D-glyceraldehyde 3-phosphate = dihydroxyacetone phosphate [RHEA:18585]

Pathway: gluconeogenesis (carbohydrate biosynthesis) in Aspergillus oryzae (strain ATCC 42149 / RIB 40) (Yellow koji mold).
